MNXR136042: Myristicoyl-CoA desaturase (n-C14:0CoA -> n-C14:1CoA)

Reaction: tetradecanoyl-CoA (MNXM1104283) + O2 (MNXM735438) + NADPH (MNXM738702) = NADP(+) (MNXM5) + tetradecenoyl-CoA (MNXM83848) + 2 H2O (WATER)
Not balanced or not checked.

The same reaction in each source database:
- ModelSEED rxn09460 (Myristicoyl-CoA desaturase (n-C14:0CoA -> n-C14:1CoA); DESAT14): NADPH + O2 + 2 H+ + Myristoyl-CoA = 2 H2O + NADP + Tetradecenoyl-CoA
